Straboviridae homing endonuclease
KEGG ortholog K27670

Functional classification
- KEGG Orthology (KO) > Not Included in Pathway or Brite > Unclassified: genetic information processing > Viral proteins
